Ro4368554
Rattus norvegicus, Comparative Toxicogenomics Database, MeSH C507242

Interactions in context:
- Ro4368554 inhibits the reaction [Scopolamine results in increased expression of FOS protein] (PMID 17920665)
- Ro4368554 binds to and results in decreased activity of HTR6 protein (PMID 17920665)
- Ro4368554 inhibits the reaction [HTR6 protein results in increased susceptibility to Apomorphine] (PMID 17920665)
